Siderophores biosynthesized by prokaryotes that contain one or more citric-acid-derived building blocks (highlighted in red)
Structural Basis for Acyl Acceptor Specificity in the Achromobactin Biosynthetic Enzyme AcsD. Stefan Schmelz, et al. J Mol Biol. 2011 Sep 23;412(3):495-504. PMC3323832, Fig. 1

(a) Siderophores biosynthesized by prokaryotes that contain one or more citric-acid-derived building blocks (highlighted in red). (b) Proposed pathway for achromobactin biosynthesis highlighting the reactions catalyzed by AcsD. (c) Reactions of citric acid with l-serine and analogues catalyzed by AcsD, resulting in amides and ester (and thioester) derivatives of citric acid.

Automatic matches of the figure's words to Homo sapiens gene names (unchecked): MUC7, ACSS2, MFAP1
